Alpha-ribazole biosynthesis in Escherichia coli (strain 55989 / EAEC)

Class: Nucleoside biosynthesis

Sub-pathway: alpha-ribazole from 5,6-dimethylbenzimidazole
Step 1 of 2: Nicotinate-nucleotide--dimethylbenzimidazole phosphoribosyltransferase, gene cobT (EC55989_2225), UniProt B7L916, EC 2.4.2.21
  5,6-dimethylbenzimidazole + nicotinate beta-D-ribonucleotide = alpha-ribazole 5'-phosphate + nicotinate + H(+) [RHEA:11196]
  Evidence for the pathway: by sequence model
